Candidate Homo sapiens genes, from OCR of the figure and alias matching: MTOR, CSNK2A1, CSNK2A2, CSNK2B, IGFBP1, IGF1

Caption: Decidual nutrient sensing. A model linking decreased nutrient and oxygen availability in the decidua in early pregnancy to the development of IUGR. Both insulin-like growth factor I (IGF-I) and IGF-II are key regulators of placental function, and both growth factors are abundantly present in the maternal circulation and at the maternal–fetal interface. However, because phosphorylation of IGFBP-1 increases the affinity for binding IGF-I but not IGF-II only IGF-I is depicted in the figure (see the text). AAR, amino acid response pathway; CK2, casein kinase 2; IGFBP-1, insulin-like growth factor binding protein 1; IGF-I, insulin-like growth factor I; IUGR, intrauterine growth restriction; mTOR, mechanistic target of rapamycin.
Paper: Novel roles of mechanistic target of rapamycin signaling in regulating fetal growth. Madhulika B Gupta, et al. Biol Reprod. 2019 Apr;100(4):872-884. PMC6698747, F4
Pathway figure: Decidual nutrient sensing
